Reaction: H2O2 + 1,2,3-Trihydroxybenzene <-> 2 H2O + Oxidized pyrogallol (SABIO-RK)

Armoracia rusticana: peroxidase (EC 1.11.1.7), PRXC1A (P00433). Source: Reactivity of horseradish peroxidase compound II toward substrates: kinetic evidence for a two-step mechanism (PMID 11052672).
  1,2,3-Trihydroxybenzene + H2O2 => H2O + Oxidized pyrogallol; rate law Ping Pong; 25 °C; Km(H2O2) 0.000127 ± 1e-05 M, concentration(H2O2) 0 to 0.0002 M, concentration(1,2,3-Trihydroxybenzene) 0 to 0.01 M, concentration(unknown compound) 1e-09 M, Km(1,2,3-Trihydroxybenzene) 0.0049 ± 0.0005 M, kcat 2180 ± 130 s^-1, Vmax 4.36e-06 ± 4e-07 M s^-1